# UDP-N-acetylmuramoyl-L-alanyl-gamma-D-glutamyl-LL-2,6-diaminopimelate
KEGG compound C20886
Also called: UDP-N-acetylmuramoyl-L-alanyl-gamma-D-glutamyl-LL-2,6-diaminoheptanedioate

## Properties
  Formula: C35H55N7O26P2
  Exact mass: 1051.2672
  Mol weight: 1051.79

## Pathways
  Vancomycin resistance (map01502)

## Cross-references
  PubChem: 254741349
